Down Regulation, GSS and GSTs gene
Key event 1286, AOP-Wiki

Level of organisation: Cellular
Cell type: hepatocyte
Component: process glutathione synthase activity (GO:0004363), object glutathione synthetase (PR:000008293), action decreased
Component: process glutathione transferase activity (GO:0004364), object glutathione S-transferase (PR:000029945), action decreased
Downstream events: Glutathione synthesis; Glutathione homeostasis

Part of:
- Perturbation of cholesterol and glutathione homeostasis leading to hepatotoxicity: Integrated multi-OMICS approach for building AOP (AOP 209, as key event)